# Cysteine dioxygenase type 1 (gene CDO1, UniProt Q16878, HMDBP00948, locus 5q23.2); also called CDO, CDO-I, Cysteine dioxygenase type I

Organism: Homo sapiens
EC: 1.13.11.20
General function: Involved in iron ion binding
Specific function: Initiates several important metabolic pathways related to pyruvate and several sulfurate compounds including sulfate, hypotaurine and taurine. Critical regulator of cellular cysteine concentrations. Has an important role in maintaining the hepatic concentation of intracellular free cysteine within a proper narrow range.
Domains: CDO_I (PF05995)

## Reactions
L-Cysteine + Oxygen = 3-Sulfinoalanine (experimental data; R00893)

## Associated metabolites
L-Cysteine (PMID 16355974, 16492780, 17135237, 17657274); 3-Sulfinoalanine; Fe2+; NADPH; Oxygen

## Pathways
Beta-mercaptolactate-cysteine disulfiduria (SMP00499); Cysteine and methionine metabolism (map00270); Cysteine Metabolism (SMP00013); Cystinosis, ocular nonnephropathic (SMP00722); Taurine and Hypotaurine Metabolism (SMP00021); Taurine and hypotaurine metabolism (map00430); taurine biosynthesis

## Gene Ontology
Biological process: cellular nitrogen compound metabolic process; response to ethanol; response to glucocorticoid stimulus; inflammatory response; response to cAMP; response to amino acid stimulus; lactation; L-cysteine catabolic process; cysteine metabolic process; response to glucagon stimulus; sulfur amino acid biosynthetic process; sulfur amino acid catabolic process; taurine biosynthetic process
Cellular component: cytosol
Function: ion binding; cation binding; metal ion binding; binding; catalytic activity; transition metal ion binding; oxidoreductase activity; iron ion binding; oxidoreductase activity, acting on single donors with incorporation of molecular oxygen; oxidoreductase activity, acting on single donors with incorporation of molecular oxygen, incorporation of two atoms of oxygen; cysteine dioxygenase activity
Molecular function: ferrous iron binding; cysteine dioxygenase activity
Process: metabolic process; cellular metabolic process; oxidation reduction; cellular amino acid and derivative metabolic process; cellular amino acid metabolic process; sulfur amino acid metabolic process; cysteine metabolic process; l-cysteine metabolic process

## References
PMID 14702039, PMID 15489334, PMID 15302935, PMID 16959974, PMID 7524679, PMID 10427686, PMID 9497919, PMID 17135237